Pathway figure: Control case interaction visualized on RPGeNet showing the connections between NRL, NR2E3 and CRX retinal transcription factors
Paper: RPGeNet v2.0: expanding the universe of retinal disease gene interactions network. Rodrigo Arenas-Galnares, et al. Database (Oxford). 2019;2019:baz120. PMC6846243, F7
Automatic matches of the figure's words to Homo sapiens gene names (unchecked): PRINS, FLT1, TMEM37, AANAT, EDF1, HNRNPK, PRKN, RHO, ATRN, RORB, SMAD4, IGF1, LIF, FIZ1, BANF1, CRX, KAT2B
Automatic matches of the figure's words to Mus musculus gene names (unchecked): mrct, Flt1, Tmem37, Ncoa2, Aanat, Edf1, Hnrnpk, Prkn, Rho, Atrn, Rorb, Smad4, Igf1, Lif, Fiz1, Banf1, Crx, nr, Kat2b

Caption: A control case interaction visualized on RPGeNet showing the connections between NRL, NR2E3 and CRX retinal transcription factors. (A) RPGeNet was queried to display the subnetwork among NRL, NR2E3 for the nodes at distance one at level one; then nodes connected to CRX were added with the ‘Node Addition’ button activated on click. CRX, NRL and NR2E3 are three well-known transcription factors that co-regulate retinal-specific genes, among them RHO. Interestingly, several other genes that cause retinal dystrophies also appear in the network as target genes or other transcriptional regulators (border shown in purple). Nodes color-fill defined by the ‘RET-ALL’ gene-expression data. (B) Further trimming of the subnetwork obtained by omitting the nodes that are not chromatin remodelers or transcription factors provide an overview of relevant co-regulators of retinal genes. After deleting the corresponding nodes, further edges—out of the shortest paths that link the genes left—were shown by clicking on the ‘Connect Genes’ button at the control panel. This visualization allows pinpointing and exploring alternate pathways that connect the initial seeds; for instance, CRX and NRL were already connected, but longer paths are now evident like CRX⇌PRKN⇌HNRNPK⇌NRL, when PRKN and HNRNPK are linked. Another example can be the pathway found between NRL and NR2E3 on the path NRL⇌SMAD4⇌PIAS3⇌NR2E3, when SMAD4 and PIAS3 are linked. Both panels from this figure can be reproduced on the Network Explorer if users upload the and , respectively.
